tatdn1 (ZFIN:ZDB-GENE-040704-56)
Organism: Danio rerio
Type: Gene Ontology causal activity model

Annotated activities:
- tatdn1 has deoxyribonuclease I activity [PMID 23187801]
- tatdn1 acts causally upstream of or within DNA replication [PMID 23187801]
- tatdn1 acts causally upstream of or within eye development [PMID 23187801]
- tatdn1 acts causally upstream of or within retina layer formation [PMID 23187801]